L-arginine biosynthesis in Trichodesmium erythraeum (strain IMS101)

Class: Amino-acid biosynthesis

Sub-pathway: L-arginine from L-ornithine and carbamoyl phosphate
Step 2 of 3: Argininosuccinate synthase, gene argG (Tery_0882), UniProt Q117P0, EC 6.3.4.5
  L-citrulline + L-aspartate + ATP = 2-(N(omega)-L-arginino)succinate + AMP + diphosphate + H(+) [RHEA:10932]
  Location: Cytoplasm
  Evidence for the pathway: by sequence model

Sub-pathway: N(2)-acetyl-L-ornithine from L-glutamate
Step 2 of 4: Acetylglutamate kinase, gene argB (Tery_1153), UniProt Q116Q9, EC 2.7.2.8
  N-acetyl-L-glutamate + ATP = N-acetyl-L-glutamyl 5-phosphate + ADP [RHEA:14629]
  Location: Cytoplasm
  Evidence for the pathway: by sequence model
Step 3 of 4: N-acetyl-gamma-glutamyl-phosphate reductase, gene argC (Tery_2788), UniProt Q110V5, EC 1.2.1.38
  N-acetyl-L-glutamate 5-semialdehyde + phosphate + NADP(+) = N-acetyl-L-glutamyl 5-phosphate + NADPH + H(+) [RHEA:21588]
  Location: Cytoplasm
  Evidence for the pathway: by sequence model
